GPR37L1: pathway-derived functional interactions
Reactome functional interaction network. Organism: Homo sapiens.

- GPR37L1 is acted on by [expression control] ESR1.
- GPR37L1 is functionally linked, without direction, to [same complex, shared input] GNAI1, GNAI2, GNAI3, GNAT3, GNB1, GNG2, PSAP.
- GPR37L1 is inhibited by (-) [inhibition] GPSM1, GPSM3.